Next generation Glucose-1-phosphate thymidylyltransferase (RmlA) inhibitors: An extended SAR study to direct future design
Next generation Glucose-1-phosphate thymidylyltransferase (RmlA) inhibitors: An extended SAR study to direct future design. Ganyuan Xiao, et al. Bioorg Med Chem. 2021 Nov 15;50:116477. PMC8613358, S1

l-Rhamnose biosynthetic pathway involving 4 enzymes which catalyse the conversion of Glu-1-P to dTDP-l-rhamnose.
